Organism: Plasmodium falciparum 3D7
Source: Malaria Parasite Metabolic Pathways (MPMP)

Proteins in the map:
- Bms1: PF3D7_0106700 (small ribosomal subunit assembling AARP2 protein asparagine and aspartate rich protein 2)
- Dbp3 (EC 3.6.4.12): PF3D7_1227100 (DNA helicase 60)
- Dbp4 (EC 3.6.4.13): PF3D7_1418900 (ATP-dependent RNA helicase DBP4, putative)
- Dbp8 (EC 3.6.4.13): PF3D7_1332700 (ATP-dependent RNA helicase DBP8, putative)
- Dhr1 (EC 3.6.4.13): PF3D7_1302700 (ATP-dependent RNA helicase dhr1, putative)
- Dhr2 (EC 3.6.4.13): PF3D7_0917600 (pre-mRNA-splicing factor ATP-dependent RNA helicase PRP43, putative)
- Fap7 (EC 2.7.4.3): PF3D7_0110900 (adenylate kinase-like protein 1)
- Has1 (EC 3.6.4.13): PF3D7_0630900 (ATP-dependent RNA helicase HAS1)
- Hrr25 (EC 2.7.11.1): PF3D7_1136500 (casein kinase 1)
- Nob1: PF3D7_0418700 (RNA-binding protein NOB1, putative)
- Prp43 (EC 3.6.4.13): PF3D7_0917600 (pre-mRNA-splicing factor ATP-dependent RNA helicase PRP43, putative)
- Rio1 (EC 2.7.11.1): PF3D7_1230900 (serine/threonine protein kinase RIO1, putative)
- Rio2 (EC 2.7.11.1): PF3D7_0420100 (serine/threonine protein kinase RIO2)
- Rok1 (EC 3.6.4.13): PF3D7_1021500 (ATP-dependent RNA helicase ROK1, putative)
- Rrp3 (EC 3.6.4.13): PF3D7_1030100 (pre-mRNA-splicing factor ATP-dependent RNA helicase PRP22, putative)
- Tsr1: PF3D7_1451900 (ribosome biogenesis protein TSR1, putative)

Pathway name: Pre-ribosomal particles along the 40S assembly pathway

Category: Genetic Information Processing > Transcription- Biogenesis of RNA
